Pyroptosis: A New Regulating Mechanism in Cardiovascular Disease
Pyroptosis: A New Regulating Mechanism in Cardiovascular Disease. Nan Ji, et al. J Inflamm Res. 2021;14:2647-2666. PMC8235951, F1

In the canonical pyroptosis signaling pathway, under the stimulation of bacteria, viruses and other signals, the pattern recognition receptor in the cell acts as a sensor to recognize these signals. Through the adaptor protein ASC, it binds to the precursor of Caspase-1 to form a multi-protein complex and activate Caspase-1. Activated Caspase-1 cleaves Gasdermin D to form peptides containing the nitrogen-terminal active domain of Gasdermin D, induce cell membrane perforation, cell rupture, release of contents, and cause inflammation. On the other hand, activated Caspase-1 cleaves the precursors of IL-1β and IL-18 to form active IL-1β and IL-18, which are released to the outside of the cell to recruit inflammatory cells to aggregate and expand the inflammatory response. In the non-canonical pyroptosis signaling pathway, under the stimulation of bacteria and other signals, Caspase-4, 5, and 11 are activated. The activated Caspase-4, 5, and 11 cleave Gasdermin D to form a peptide containing the nitrogen-terminal active domain of Gasdermin D. On the one hand, it induces cell membrane perforation and cell Rupture, release the contents and cause inflammation. On the other hand, it induces the activation of Caspase-1, cleaves the precursors of IL-1β and IL-18, forms active IL-1β and IL-18, and releases them to the outside of the cell, recruits inflammatory cells to aggregate, and expands inflammation reaction. In apoptotic-like pyrolysis, caspase-3 cuts GSDME, promotes the recruitment of GSDME-N domain to the cell membrane, induces the formation of cell membrane pores, and leads to pyroptosis.

Candidate Homo sapiens genes, from OCR of the figure and alias matching: IL18, IL1A, IL1B, STS, PYCARD, NLRP3
